Purine metabolism (SABIO-RK pathway) (part 1 of 2)
Class: Nucleotide Metabolism

1. ATP + Glycine + 5-Phospho-beta-D-ribosylamine <-> ADP + Phosphate + 5'-Phosphoribosylglycinamide
2. Glycine + 5-Formiminotetrahydrofolate <-> 5,6,7,8-Tetrahydrofolate + N-Formiminoglycine
3. H2O + 5'-Benzoylphosphoadenosine <-> AMP + Benzoate
4. H2O + P1,P3-Bis(5'-adenosyl) triphosphate <-> ADP + AMP
   nucleoside-triphosphate diphosphatase (EC 3.1.4.1 3.6.1.9): Homo sapiens ENPP1 (P22413), ENPP2 (Q13822); Rattus norvegicus Enpp3 (P97675)
   bis(5'-adenosyl)-triphosphatase (EC 3.6.1.29): Homo sapiens FHIT (P49789); Saccharomyces cerevisiae
   activators (+): Imidazole
5. H2O + Adenosine-5'-phosphoimidazolide <-> AMP + Imidazole
   bis(5'-adenosyl)-triphosphatase (EC 3.6.1.29): Homo sapiens FHIT (P49789)
6. Ureidoglycolate <-> Urea + Glyoxylate
   allantoicase (EC 3.5.3.4): Chlamydomonas reinhardtii EZY3 (P82678)
   inhibitors (-): Allantoate; NH4+
7. ATP + L-Aspartate + 1-(5-Phospho-D-ribosyl)-5-amino-4-imidazolecarboxylate <-> ADP + Phosphate + 1-(5'-Phosphoribosyl)-5-amino-4-(N-succinocarboxamide)-imidazole
8. L-Aspartate + GTP + IMP <-> Phosphate + GDP + N6-(1,2-Dicarboxyethyl)-AMP
   adenylosuccinate synthase (EC 6.3.4.4): Escherichia coli purA (P0A7D4); Schizosaccharomyces pombe ade2 (Q02787); Zea mays PURA (O24578)
   inhibitors (-): 5'-Phosphohydantocidin; AMP; GMP
   cofactors: Mg2+
9. ATP + dIDP <-> ADP + dITP
10. H2O + dADP + Oxidized thioredoxin <-> ADP + Reduced thioredoxin
11. H2O + dATP + Oxidized thioredoxin <-> ATP + Reduced thioredoxin
   ribonucleoside-triphosphate reductase (EC 1.17.4.2): Euglena gracilis rnr (Q2PDF6); Lactobacillus leichmannii rtpR (Q59490); Lactococcus lactis subsp. cremoris Q9ZAX5, nrdD (Q9ZAX6)
   activators (+): ATP; dGTP
   inhibitors (-): N1-Methyl-5'-deoxyadenosylcobalamin; dATP; dTTP
   cofactors: 2'-Deoxy-5'-deoxyadenosylcobalamin; 3-Iso-5'-deoxyadenosylcobalamin; Coenzyme B12; N10-Deaza-5'-deoxyadenosylcobalamin; N10-Dimethyl-5'-deoxyadenosylcobalamin; N10-Methyl-5'-deoxyadenosylcobalamin; N7-Deaza-5'-deoxyadenosylcobalamin
12. H2O + Oxidized thioredoxin + dGTP <-> GTP + Reduced thioredoxin
   ribonucleoside-triphosphate reductase (EC 1.17.4.2): Lactobacillus leichmannii rtpR (Q59490); Lactococcus lactis subsp. cremoris Q9ZAX5, nrdD (Q9ZAX6)
   activators (+): dTTP
   inhibitors (-): 2'-Deoxy-5'-deoxyadenosylcobalamin
   cofactors: Coenzyme B12; alpha-(Adenosyl)-deoxyadenosylcobamide; alpha-(Benzimidazolyl)-5'-deoxyadenosylcobamide
13. H2O + Oxidized thioredoxin + dGDP <-> GDP + Reduced thioredoxin
14. Pyruvate + dATP <-> Phosphoenolpyruvate + dADP
   pyruvate kinase (EC 2.7.1.40): Oryctolagus cuniculus PKM (P11974)
   cofactors: Mg2+
15. Pyruvate + ATP <-> Phosphoenolpyruvate + ADP
   pyruvate kinase (EC 2.7.1.40): Amycolatopsis methanolica A0A076MW80; Arabidopsis thaliana PKP3 (Q93Z53), PKP2 (Q9FLW9), PKP1 (Q9LIK0); Bos taurus PKM (B3IVN4), PKLR (Q1JPG7); Brassica napus; Canis familiaris; Chlamydia trachomatis pyk (B0B7Q0); Columba livia; Coprinopsis lagopus; Corynebacterium glutamicum pyk (Q46078); Cupriavidus necator; Escherichia coli pykF (P0AD61); Homo sapiens PKM (P14618), PKLR (P30613); Lactococcus lactis subsp. cremoris pyk (A2RKA3); Lactococcus lactis subsp. lactis pyk (Q07637); Mucor rouxii; Mus musculus Pkm (P52480), Pklr (P53657); Mustela vison; Oryctolagus cuniculus PKM (P11974); Plasmodium falciparum; Rattus norvegicus Pklr (B1WBN9), Pkm (P11980), Pklr (P12928); Ricinus communis Q43117; Saccharomyces cerevisiae CDC19 (P00549), PCK1 (P10963), PYK2 (P52489); Saccharomyces pastorianus; Schistosoma mansoni; Spinacia oleracea; Streptococcus mutans; Streptococcus sanguis; Synechococcus elongatus; Toxoplasma gondii; Trachemys scripta; Trichomonas vaginalis TVAG_015950 (A2DP65), TVAG_373720 (A2FQR3); Trypanosoma brucei PYK1 (P30615), PYK2 (P30616); Trypanosoma cruzi; Ustilago maydis UMAG_00157 (A0A0D1E735); Zapus hudsonius; Zymomonas mobilis ZMO0152 (Q5NR78)
   activators (+): 2,3-Bisphosphoglycerate; 2-(2-Cyanoethenyl)-3-(1-pyrrolyl)-4,6-dimethylthieno[2,3-b]pyridine; 2-Deoxy-D-glucose 6-phosphate; 2-Deoxy-D-ribose 5-phosphate; 2-Hydroxy-5-(pyrimidine-4-yl)-6-[4-(trifluoromethyl)phenyl]-3-pyridinecarbonitrile; 5-Phospho-alpha-D-ribose 1-diphosphate; 6-Phosphogluconate; AMP; Aspartate; Citrate; Co2+; D-Arabinose 5-phosphate; D-Erythrose 4-phosphate; D-Fructose 1,6-bisphosphate; D-Fructose 6-phosphate; D-Galactose 6-phosphate; D-Glucosamine 6-phosphate; D-Glucose 6-phosphate; D-Mannose 6-phosphate; D-Ribose 1,5-bisphosphate; D-Ribose 5-phosphate; D-Ribulose 5-phosphate; D-Sedoheptulose 1,7-bisphosphate; D-Sedoheptulose 7-phosphate; D-Tagatose 1,6-bisphosphate; D-Tagatose 6-phosphate; D-Xylulose 5-phosphate; FDP; Fructose 1,6-bisphosphate; Fructose 1-phosphate; Fructose 2,6-bisphosphate; Fructose 6-phosphate; Glucose 1,6-bisphosphate; Glucose 1-phosphate; Glucose 6-phosphate; Glyceraldehyde 3-phosphate; Glycerate 3-phosphate; Glycerone phosphate; L-Aspartate; Mg2+; Mn2+; Phosphate; Ribose 5-phosphate; Ribulose 1,5-bisphosphate; alpha-Glycerol phosphate
   inhibitors (-): (E)-3-Cyanophosphoenolpyruvate; (E)-Phosphoenol-2-ketobutyrate; (Z)-Phosphoenol-2-ketobutyrate; 1-Hydroxycyclopropane carboxylic acid; 2,3-Bisphosphoglycerate; 2-Oxoglutarate; 2-Phospho-D-glycerate; 2-Phosphoglycolate; 3'-Isopropyl-3,5-diiodo-L-thyronine; 3,3'5-Triiodothyropropionic acid; AMP; Alanine; Ba2+; Ca2+; Chloroquine; Citrate; CrATP; Cu2+; D-Phospholactate; Diphosphate; Fructose 1,6-bisphosphate; GTP; Glutamate; Glycerate 3-phosphate; Hycanthone; Isocitrate; L-Alanine; L-Glutamate; L-Phenylalanine; L-Phospholactate; L-Thyroxine; Malate; Maleate; Mg2+; NaCl; Ni2+; Oxalate; Phenethylbiguanide; Phenylalanine; Phosphate; Potassium sulfate; Quercetin; Rutin; Triiodothyronine; Tromethamine; Zn2+
   cofactors: Co2+; Fructose 1,6-bisphosphate; Glucose 6-phosphate; K+; Mg2+; Mn2+; NH4+
16. Pyruvate + dGTP <-> Phosphoenolpyruvate + dGDP
   pyruvate kinase (EC 2.7.1.40): Oryctolagus cuniculus PKM (P11974)
   cofactors: Mg2+
17. Pyruvate + GTP <-> Phosphoenolpyruvate + GDP
   pyruvate kinase (EC 2.7.1.40): Chlamydia trachomatis pyk (B0B7Q0); Corynebacterium glutamicum pyk (Q46078); Escherichia coli pykF (P0AD61); Lactococcus lactis subsp. lactis pyk (Q07637); Oryctolagus cuniculus PKM (P11974); Spinacia oleracea; Streptococcus mutans; Streptococcus sanguis; Synechococcus elongatus
   activators (+): Fructose 1,6-bisphosphate; Glucose 6-phosphate
   cofactors: K+; Mg2+
18. AMP + NTP <-> ADP + NDP
19. H2O + P1,P4-Bis(5'-xanthosyl) tetraphosphate <-> XMP + XTP
20. H2O + Adenosine-5'-phospho-N-methylimidazolide <-> AMP + N-Methylimidazole
   bis(5'-adenosyl)-triphosphatase (EC 3.6.1.29): Homo sapiens FHIT (P49789)
21. H2O + 5-Aminoimidazole <-> NH3 + 5-Imidazolone
22. CO2 + 5-Aminoimidazole <-> 5-Amino-4-imidazole carboxylate
23. H2O + P1,P4-Bis(5'-guanosyl) tetraphosphate <-> GTP + GMP
   bis(5'-nucleosyl)-tetraphosphatase (asymmetrical) (EC 3.6.1.17): Artemia salina
24. ATP + Formate + 1-(5'-Phosphoribosyl)-5-amino-4-imidazolecarboxamide <-> ADP + Phosphate + 1-(5'-Phosphoribosyl)-5-formamido-4-imidazolecarboxamide
25. ATP + Formate + 5'-Phosphoribosylglycinamide <-> ADP + Phosphate + 5'-Phosphoribosyl-N-formylglycinamide
   Hydroxymethyl-, formyl- and related transferases (EC 2.1.2): Escherichia coli purT (P33221)
26. NADP+ + 2-Hydroxypurine <-> H+ + NADPH + Xanthine
   enzyme (EC ): Clostridium purinolyticum
27. H2O + 5'-O-[acetoxy(hydroxy)phosphoryl]adenosine <-> AMP + Acetate
28. H2O + ADPribose <-> AMP + D-Ribose 1-phosphate
   nucleoside-triphosphate diphosphatase (EC 3.6.1.9): Hordeum vulgare sagppase (Q9AVV7); Rattus norvegicus
29. H2O + ADPribose <-> AMP + D-Ribose 5-phosphate
   ADP-ribose diphosphatase (EC 3.6.1.13): Arabidopsis thaliana NUDT23 (P93740); Bacillus methanolicus act (Q8KP10); Homo sapiens NUDT5 (Q9UKK9); Mus musculus Nudt5 (Q9JKX6); Rattus norvegicus Adprm (Q5M886), Nudt9 (Q5XIG0), Nudt5 (Q6AY63); Thermus thermophilus TTHA0528 (Q5SKW5), TT_C0160 (Q72L99)
   Mn2+-dependent ADP-ribose/CDP-alcohol diphosphatase (EC 3.6.1.53): Rattus norvegicus Adprm (Q5M886)
   ADP-sugar diphosphatase (EC 3.6.1.21): Arabidopsis thaliana NUDT14 (Q9SZ63)
   UDP-sugar diphosphatase (EC 3.6.1.45): Sus scrofa
   activators (+): Mn2+
   inhibitors (-): ADP; F-
   cofactors: Mg2+; Mn2+; Zn2+
30. Phosphate + Urate-3-ribonucleoside <-> D-Ribose 1-phosphate + Urate
31. 10-Formyltetrahydrofolate + 5'-Phosphoribosylglycinamide <-> 5,6,7,8-Tetrahydrofolate + 5'-Phosphoribosyl-N-formylglycinamide
   phosphoribosylglycinamide formyltransferase (EC 2.1.2.2): Escherichia coli purN (P08179)
   inhibitors (-): (6S)-N10-Formyltetrahydrofolate
32. 10-Formyltetrahydrofolate + 1-(5'-Phosphoribosyl)-5-amino-4-imidazolecarboxamide <-> 5,6,7,8-Tetrahydrofolate + 1-(5'-Phosphoribosyl)-5-formamido-4-imidazolecarboxamide
   phosphoribosylaminoimidazolecarboxamide formyltransferase (EC 2.1.2.3): Gallus gallus; Homo sapiens ATIC (P31939)
   inhibitors (-): BW1540; BW2315
33. H2O + 4-Nitrophenyl phosphate <-> Phosphate + p-Nitrophenol
   phosphoinositide 5-phosphatase (EC 3.1.3.36): Schizosaccharomyces pombe syj1 (O43001)
   [pyruvate dehydrogenase (acetyl-transferring)]-phosphatase (EC 3.1.3.43): Rattus norvegicus Pdp1 (O88483)
   acid phosphatase (EC 3.1.3.2): Escherichia coli aphA (P0AE22); Glycine max PAP (Q09131); Homo sapiens ACP5 (P13686), ACP3 (P15309); Ipomoea batatas PAP1 (Q9SE00); Lupinus luteus; Musa acuminata; Phaseolus vulgaris P80366; Salmonella typhimurium aphA (Q540U1); Solanum lycopersicum P83379, P83380
   alkaline phosphatase (EC 3.1.3.1): Bos taurus ALPI (P19111); Escherichia coli phoA (P00634); Homo sapiens ALPL (P05186), ALPI (P09923)
   inositol-phosphate phosphatase (EC 3.1.3.25): Bos taurus IMPA1 (P20456); Homo sapiens IMPA1 (P29218)
   protein-tyrosine-phosphatase (EC 3.1.3.48): Arabidopsis thaliana CDC25 (Q8GY31); Bacillus subtilis ywqE (P96717); Bos taurus ACP1 (P11064); Homo sapiens PTPN2 (P17706), PTPN1 (P18031), DUSP1 (P28562), PTPN11 (Q06124), DUSP23 (Q9BVJ7), DUSP15 (Q9H1R2), DUSP22 (Q9NRW4); Mus musculus Eya3 (P97480), Eya1 (P97767); Rattus norvegicus; Saccharomyces cerevisiae CDC14 (Q00684); Staphylococcus aureus arsC (P0A006); Vaccinia virus OPG106 (P07239); Variola virus H1L (P0DOQ6); Yersinia enterocolitica yopH (P15273)
   sugar-phosphatase (EC 3.1.3.23): Lactococcus lactis subsp. lactis
   phospholipase D (EC 3.1.4.4): Streptomyces chromofuscus pld (Q8KRU5)
   4-nitrophenylphosphatase (EC 3.1.3.41): Oryza sativa ACR2.2 (Q10SX6), ACR2.1 (Q336V5); Rattus norvegicus
   Phosphoric monoester hydrolases (EC 3.1.3): Arabidopsis thaliana PTEN2A (Q9LT75); Bombyx mori EPP (Q7YTB0); Escherichia coli cca (P06961); Homo sapiens PTPN7 (P35236), PPM1A (P35813), PTPRR (Q15256), PTPRO (Q16827), DUSP13A (Q6B8I1), DUSP10 (Q9Y6W6); Mus musculus Mdp1 (Q9D967)
   enzyme (EC ): Methanocaldococcus jannaschii patS (Q58378)
   phosphoprotein phosphatase (EC 3.1.3.16): Escherichia coli pphC (P76395); Homo sapiens PHLPP1 (O60346), CTDNEP1 (O95476), PHLPP2 (Q6ZVD8); Rattus norvegicus; Saccharomyces cerevisiae PTC7 (P38797); Streptococcus pyogenes pppL (Q99YM9)
   N-acylneuraminate-9-phosphatase (EC 3.1.3.29): Rattus norvegicus Nanp (Q5M969)
   5'-nucleotidase (EC 3.1.3.5): Escherichia coli ushA (P07024)
   nucleotidase (EC 3.1.3.31): Rattus norvegicus
   lipid-phosphate phosphatase (EC 3.1.3.76): Homo sapiens EPHX2 (P34913); Rattus norvegicus Ephx2 (P80299)
   acylphosphatase (EC 3.6.1.7): Homo sapiens ACYP1 (P07311)
   phosphoglycolate phosphatase (EC 3.1.3.18): Thermoplasma acidophilum Ta0175 (Q9HLQ2)
   5'-deoxynucleotidase (EC 3.1.3.89): Escherichia coli yfbR (P76491); Saccharomyces cerevisiae YGK1 (P53144)
   beta-phosphoglucomutase (EC 5.4.2.6): Lactococcus lactis subsp. lactis
   (EC -): Bacteroides thetaiotaomicron
   activators (+): Co2+; CoCl2; HPr S46A; HPr S46D; Mg2+; Mn2+; Ni2+
   inhibitors (-): 1,10-Phenanthroline; 15-Hydroxykaur-9(11),16-dien-19-oic acid; 2-(Oxalylamino)-4,5,6,7-tetrahydro-thieno[2,3-C]pyridine-3-carboxylic acid; 2-(Oxalylamino)-benzoic acid; 3-(Oxalylamino)-naphthalene-2-carboxylic acid; 3alpha-Cinnamoyloxypterokaurene L3; 4-(Aminosulfonyl)-7-fluoro-2,1,3-benzoaxadiazole; 6-(Oxalylamino)-1H-indole-7-carboxylic acid; 7-(2-((1H-Imidazol-2-yl)thio)ethoxy)-2-phenyl-4H-chromen-4-one; 7-(2-(1H-1,2,4-Triazol-1-yl)ethoxy)-2-phenyl-4H-chromen-4-one; 7-(2-(2-Methyl-5-nitro-1H-imidazol-1-yl)ethoxy)-2-phenyl-4H-chromen-4-one; 7-(2-(4-Nitro-1H-imidazol-1-yl)ethoxy)-2-phenyl-4H-chromen-4-one; 7-(2-(5-Methyl-1H-tetrazol-1-yl)ethoxy)-2-phenyl-4H-chromen-4-one; 7-(3-(4-Nitro-1H-imidazol-1-yl)propoxy)-2-phenyl-4H-chromen-4-one; 7-(4-((1H-Imidazol-2-yl)thio)butoxy)-2-phenyl-4H-chromen-4-one; 7-(4-(1H-1,2,4-Triazol-1-yl)butoxy)-2-phenyl-4H-chromen-4-one; 7-(4-(2-Methyl-5-nitro-1H-imidazol-1-yl)butoxy)-2-phenyl-4H-chromen-4-one; 7-(4-(5-Methyl-1H-tetrazol-1-yl)butoxy)-2-phenyl-4H-chromen-4-one; AMP; Abietate; Arsenate; Bismuth3+; Ca2+; Concanavalin A; Continentalic acid; Cu2+; Dehydroabietic acid; Dihydroabietic acid; Dipicolinic acid; Ent-3beta-Angeloyloxykaur-16-en-19-oic acid; Ent-3beta-Tigloyloxykaur-16-en-19-oic acid; Ethylenediaminetetraacetic acid; Isopimaric acid; L-Cysteine; L-Homoarginine; L-Leucine; L-Phenylalanine; L-Tartrate; Li+; Molybdate; Ni2+; Oleanolic acid; Phosphate; Tetrachyrin; Tetranitromethan; Thiophosphate; Vanadate; Zn2+; ortho-Vanadate
   cofactors: Ca2+; Co2+; Fe3+; Mg2+; Mn2+; Ni2+; Zn2+
34. H2O + 2',3'-Cyclic GMP <-> Guanosine 3'-phosphate
   2',3'-cyclic-nucleotide 2'-phosphodiesterase (EC 3.1.4.16): Staphylococcus aureus
35. H2O + Inosine 5'-tetraphosphate <-> Phosphate + ITP
36. H2O + Adenosine 5'-tetraphosphate <-> ATP + Phosphate
37. Carbamoyl phosphate + Oxamate <-> Phosphate + Oxalureate
38. H2O + 2',3'-Cyclic AMP <-> Adenosine 3'-phosphate
   2',3'-cyclic-nucleotide 2'-phosphodiesterase (EC 3.1.4.16): Staphylococcus aureus rny (Q2FZ08)
39. NADP+ + Purine <-> H+ + NADPH + Xanthine
   enzyme (EC ): Clostridium purinolyticum
   inhibitors (-): Adenine
40. H2O + 5'-Butyrylphosphoinosine <-> IMP + Butanoate
41. ATP + Aminoimidazole ribotide + Hydrogencarbonate <-> ADP + Phosphate + 5-carboxyamino-1-(5-phospho-D-ribosyl)imidazole
   5-(carboxyamino)imidazole ribonucleotide synthase (EC 6.3.4.18): Escherichia coli purK (P09029), purT (P33221)
42. N-Formiminoglycine <-> H2O + 5-Imidazolone
43. H2O + Urea <-> CO2 + 2 NH3
   urease (EC 3.5.1.5): Canavalia ensiformis P07374; Enterobacter aerogenes ureC (P18314), ureB (P18315), ureA (P18316); Helicobacter pylori ureA (P14916), ureB (P69996); Lactobacillus fermentum; Oryza sativa; Streptococcus salivarius ureC (P50047), ureA (Q55053), ureB (Q55054)
   inhibitors (-): Mn2+
   cofactors: Ni2+
44. 1-(5'-Phosphoribosyl)-5-amino-4-(N-succinocarboxamide)-imidazole <-> 1-(5'-Phosphoribosyl)-5-amino-4-imidazolecarboxamide + Fumarate
   adenylosuccinate lyase (EC 4.3.2.2): Bacillus subtilis purB (P12047); Homo sapiens ADSL (P30566)
   inhibitors (-): Adenosine phosphonobutyrate diphosphate
45. N6-(1,2-Dicarboxyethyl)-AMP <-> AMP + Fumarate
   adenylosuccinate lyase (EC 4.3.2.2): Bacillus subtilis purB (P12047); Homo sapiens ADSL (P30566)
   inhibitors (-): Adenosine phosphonobutyrate diphosphate
46. H2O + dITP <-> Diphosphate + dIMP
   nucleoside-triphosphate diphosphatase (EC 3.6.1.9): Homo sapiens ITPA (Q9BY32)
47. H2O + dITP <-> Phosphate + dIMP
48. ATP + dADP <-> ADP + dATP
49. ATP + dGDP <-> ADP + dGTP
   nucleoside-diphosphate kinase (EC 2.7.4.6): Acanthamoeba polyphaga mimivirus NDK (Q5UQL3); Saccharomyces cerevisiae YNK1 (P36010)
   cofactors: Mg2+
50. ATP + NH3 + XMP <-> Diphosphate + AMP + GMP
   GMP synthase (glutamine-hydrolysing) (EC 6.3.5.2): Rattus norvegicus
51. ATP + H2O + L-Glutamine + XMP <-> L-Glutamate + Diphosphate + AMP + GMP
   GMP synthase (glutamine-hydrolysing) (EC 6.3.5.2): Rattus norvegicus Gmps (Q4V7C6)
52. Diphosphate + XMP <-> 5-Phospho-alpha-D-ribose 1-diphosphate + Xanthine
   hypoxanthine phosphoribosyltransferase (EC 2.4.2.8): Homo sapiens
   xanthine phosphoribosyltransferase (EC 2.4.2.22): Enterococcus faecalis xpt (Q831Y0); Escherichia coli gpt (P0A9M5)
   inhibitors (-): 2,4-Dihydroxypteridine; 2,4-Dihydroxypyrido[3,2-d]pyrimidine; 2,6-Dithioxanthine; 2-Hydroxy-6-methylthiopurine; 2-Thioxanthine; 3-Methylxanthine; 4,6-Dihydroxypyrazolo[3,4-d]pyrimidine; 4-Mercapto-6-hydroxypyrazolo[3,4-d]pyrimidine; 5,7-Dihydroxy(1,2,5)thiadiazolo[3,4-d]pyrimidine; 5,7-Dihydroxy-v-triazolo[4,5-d]pyrimidine; 5,7-Dihydroxypyrazolo[4,3-d]pyrimidine; 6-Thioxanthine; 8-Mercaptoxanthine; Orotate
   cofactors: Mg2+
53. H2O + XMP <-> Phosphate + Xanthosine
   5'-nucleotidase (EC 3.1.3.5): Homo sapiens; Rattus norvegicus
54. H2O + XTP <-> Diphosphate + XMP
   nucleoside-triphosphate diphosphatase (EC 3.6.1.9): Homo sapiens ITPA (Q9BY32); Methanocaldococcus jannaschii MJ0226 (Q57679)
55. Diphosphate + GMP <-> Guanine + 5-Phospho-alpha-D-ribose 1-diphosphate
   Pentosyltransferases (EC 2.4.2): Giardia lamblia; Tritrichomonas foetus HPT (P51900)
   hypoxanthine phosphoribosyltransferase (EC 2.4.2.8): Homo sapiens HPRT1 (P00492); Leishmania tarentolae; Rattus norvegicus Hprt1 (P27605); Saccharomyces cerevisiae; Thermoanaerobacter tengcongensis Hpt (Q8R7L0); Trypanosoma cruzi HGPRTase (Q27796)
   xanthine phosphoribosyltransferase (EC 2.4.2.22): Escherichia coli gpt (P0A9M5)
   inhibitors (-): Adenosine; Cytochalasin B; Deoxyinosine; Dipyridamole
   cofactors: Mg2+
56. ATP + GMP <-> ADP + GDP
   guanylate kinase (EC 2.7.4.8): Arabidopsis thaliana GK-1 (P93757); Homo sapiens GUK1 (Q16774); Rattus norvegicus Guk1 (Q71RR7)
   inhibitors (-): Thioinosine 5-phosphate
57. H2O + GMP <-> Phosphate + Guanosine
   acid phosphatase (EC 3.1.3.2): Escherichia coli aphA (P0AE22); Homo sapiens ACP3 (P15309)
   5'-nucleotidase (EC 3.1.3.5): Bos taurus NT5E (Q05927); Drosophila melanogaster cN-IIIB (Q9W197); Escherichia coli; Helicobacter pylori hppA (Q6UC93); Homo sapiens NT5C3B (Q969T7); Rattus norvegicus Nt5c3b (Q6AYP7)
   activators (+): ATP; Cu2+; Mg2+
58. 1-(5'-Phosphoribosyl)-5-formamido-4-imidazolecarboxamide <-> H2O + IMP
   IMP cyclohydrolase (EC 3.5.4.10): Homo sapiens ATIC (P31939)
59. ATP + H2O + L-Glutamine + 5'-Phosphoribosyl-N-formylglycinamide <-> ADP + Phosphate + L-Glutamate + 2-(Formamido)-N1-(5'-phosphoribosyl)acetamidine
   phosphoribosylformylglycinamidine synthase (EC 6.3.5.3): Escherichia coli purL (P15254)
   inhibitors (-): L-Albizziine; beta,gamma-Methylene ATP
60. H2O + O2 + Xanthine <-> Urate + H2O2
   xanthine oxidase (EC 1.17.3.2): Bos taurus XDH (P80457); Homo sapiens XDH (P47989); Lens culinaris
   activators (+): Phenazine ethosulfate
61. H2O + Xanthine <-> 5-Ureido-4-imidazole carboxylate
62. NAD+ + H2O + Xanthine <-> NADH + H+ + Urate
   xanthine dehydrogenase (EC 1.17.1.4): Bos taurus XDH (P80457); Glycine max; Rhodobacter capsulatus xdhA (O54050), xdhB (O54051), xdhC (Q9X7K2)
63. D-Ribose 1-phosphate <-> D-Ribose 5-phosphate
   phosphopentomutase (EC 5.4.2.7): Saccharomyces cerevisiae PGM1 (P33401), PGM2 (P37012), PRM15 (Q03262)
   cofactors: Mg2+
64. ATP + D-Ribose 5-phosphate <-> AMP + 5-Phospho-alpha-D-ribose 1-diphosphate
   ribose-phosphate diphosphokinase (EC 2.7.6.1): Bacillus subtilis prs (P14193); Escherichia coli prs (P0A717); Homo sapiens PRPS1 (P60891); Methanocaldococcus jannaschii prs (Q58761); Mycobacterium tuberculosis prs (P9WKE3); Rattus norvegicus Prpsap2 (O08618), Prps2 (P09330), Prps1 (P60892), Prpsap1 (Q63468); Salmonella typhimurium prs (P0A1V6); Spinacia oleracea PRS4 (Q9XGA1)
   activators (+): Mg2+; Phosphate
   inhibitors (-): ADP; Ca2+; GDP; alpha,beta-Methylene ATP
   cofactors: Mg2+; Mn2+; Phosphate
65. ATP + NH3 + D-Ribose 5-phosphate <-> ADP + Phosphate + 5-Phospho-beta-D-ribosylamine
66. H2O + O2 + Urate <-> H2O2 + 5-Hydroxyisourate
   factor-independent urate hydroxylase (EC 1.7.3.3): Arthrobacter globiformis uox (D0VWQ1); Bacillus subtilis pucL (O32141); Glycine max; Lysobacter sp. T-15
   inhibitors (-): NaCl; Xanthine
   cofactors: Cu2+
67. H2O + Guanosine 3'-phosphate <-> Phosphate + Guanosine
   nucleotidase (EC 3.1.3.31): Rattus norvegicus
   acid phosphatase (EC 3.1.3.2): Escherichia coli aphA (P0AE22)
   activators (+): Mg2+
68. H2O + ITP <-> Phosphate + IDP
   In phosphorous-containing anhydrides (EC 3.6.1): Escherichia coli rsgA (P39286)
   adenosinetriphosphatase (EC 3.6.1.3): Salmo salar
   cofactors: Mg2+
69. H2O + ITP <-> Diphosphate + IMP
   nucleoside-triphosphate diphosphatase (EC 3.6.1.9): Homo sapiens ITPA (Q9BY32); Methanocaldococcus jannaschii MJ0226 (Q57679)
70. H2O + Adenosine 3'-phosphate <-> Phosphate + Adenosine
   acid phosphatase (EC 3.1.3.2): Escherichia coli; Lupinus luteus
   nucleotidase (EC 3.1.3.31): Rattus norvegicus
   inositol-phosphate phosphatase (EC 3.1.3.25): Lilium longiflorum
   Phosphoric monoester hydrolases (EC 3.1.3): Escherichia coli cca (P06961)
   pseudouridine 5'-phosphatase (EC 3.1.3.96): Homo sapiens PUDP (Q08623)
   3'-nucleotidase (EC 3.1.3.6): Escherichia coli
   activators (+): Ni2+
   cofactors: Mg2+
71. H2O + IMP <-> Phosphate + Inosine
   5'-nucleotidase (EC 3.1.3.5): Bos taurus NT5E (Q05927); Homo sapiens NT5C2 (P49902), NT5C1B (Q96P26), NT5C1A (Q9BXI3), NT5C3A (Q9H0P0); Mus musculus Nt5c2 (Q3V1L4); Rattus norvegicus Nt5c3b (Q6AYP7)
   activators (+): Mg2+; Na+
   inhibitors (-): ADP; ATP
72. NADP+ + NH3 + IMP <-> H+ + NADPH + GMP
   GMP reductase (EC 1.7.1.7): Leishmania donovani GMPR (E9BDA8)
   activators (+): GTP; Xanthosine
   inhibitors (-): 6-Aza-UMP; 8-Aza-IMP; 8-Aza-XMP; Allopurinol 1-ribonucleoside monophosphate; Ara-GMP; Methylthio-IMP; Oxipurinol 1-ribonucleoside monophosphate; Thio-GMP; Thio-XMP; Thioinosine 5-phosphate; Thiopurinol 1-ribonucleoside monophosphate; UMP; XMP; dGMP
73. Diphosphate + IMP <-> 5-Phospho-alpha-D-ribose 1-diphosphate + Hypoxanthine
   hypoxanthine phosphoribosyltransferase (EC 2.4.2.8): Homo sapiens HPRT1 (P00492); Leishmania tarentolae hgprt (Q9NJI5); Rattus norvegicus Hprt1 (P27605); Saccharomyces cerevisiae; Thermoanaerobacter tengcongensis Hpt (Q8R7L0); Trypanosoma cruzi HGPRTase (Q27796)
   xanthine phosphoribosyltransferase (EC 2.4.2.22): Escherichia coli gpt (P0A9M5)
   inhibitors (-): Adenosine; Deoxyinosine; Guanosine; Inosine; Thymidine
   cofactors: Mg2+
74. NAD+ + H2O + IMP <-> NADH + H+ + XMP
   IMP dehydrogenase (EC 1.1.1.205): Borrelia burgdorferi guaB (P49058); Candida albicans IMH3 (Q59Q46); Cryptosporidium parvum 56k.02 (Q8T6T2); Escherichia coli guaB (P0ADG7); Homo sapiens IMPDH2 (P12268), IMPDH1 (P20839); Leishmania donovani P21620; Pneumocystis carinii GUA1 (Q12658); Saccharomyces cerevisiae IMD2 (P38697), IMD3 (P50095); Streptococcus pyogenes; Toxoplasma gondii Q4VRV8; Tritrichomonas foetus IMPDH (P50097); Vigna unguiculata impdh (Q84XA3)
   activators (+): K+
   inhibitors (-): 4-Carboxamido-2-beta-D-ribofuranosylselenazolyl (5'+5')adenosine methylenediphosphonic acid; ADP; AMP; Cs+; GMP; K+; Li+; Mizoribine monophosphate; Mycophenolic acid; NH4+; Na+; Thiazole-4-carboxamide adenine dinucleotide; Tiazofurin; beta-Methylene thiazole-4-carboxamide adenine dinucleotide
75. H2O + IMP <-> D-Ribose 5-phosphate + Hypoxanthine
76. 5-carboxyamino-1-(5-phospho-D-ribosyl)imidazole <-> 1-(5-Phospho-D-ribosyl)-5-amino-4-imidazolecarboxylate
   5-(carboxyamino)imidazole ribonucleotide mutase (EC 5.4.99.18): Escherichia coli purE (P0AG18)
77. Diphosphate + 1-(5'-Phosphoribosyl)-5-amino-4-imidazolecarboxamide <-> 5-Phospho-alpha-D-ribose 1-diphosphate + 5-Amino-4-imidazolecarboxyamide
78. dATP + DNA <-> Diphosphate + DNA
   RNA-directed DNA polymerase (EC 2.7.7.49): Human immunodeficiency virus
   DNA-directed DNA polymerase (EC 2.7.7.7): Bacteriophage RB69 43 (Q38087); Escherichia coli; Homo sapiens; Saccharomyces cerevisiae
   DNA nucleotidylexotransferase (EC 2.7.7.31): Homo sapiens
79. H2O + dGTP <-> Triphosphate + Deoxyguanosine
   dGTPase (EC 3.1.5.1): Escherichia coli dgt (P15723)
   cofactors: Mg2+
80. dGTP + DNA <-> Diphosphate + DNA
   DNA-directed DNA polymerase (EC 2.7.7.7): Bacillus subtilis polC (P13267); Bacteriophage RB69 43 (Q38087); Escherichia coli; Homo sapiens; Saccharomyces cerevisiae
   RNA-directed DNA polymerase (EC 2.7.7.49): Human immunodeficiency virus gag-pol (P03366)
   DNA nucleotidylexotransferase (EC 2.7.7.31): Homo sapiens
   inhibitors (-): (-)-beta-D-Dioxolane guanosine 5'-triphosphate; 6-(p-Hydroxyphenylhydrazino)uracil
81. H2O + dGTP <-> dGMP + Diphosphate
   In phosphorous-containing anhydrides (EC 3.6.1): Arabidopsis thaliana NUDT1 (Q9CA40)
   dUTP diphosphatase (EC 3.6.1.23): Leishmania major O15826
   2-hydroxy-dATP diphosphatase (EC 3.6.1.56): Homo sapiens NUDT1 (P36639)
   nucleoside-triphosphate diphosphatase (EC 3.6.1.9): Homo sapiens NUDT1 (P36639), NUDT15 (Q9NV35); Methanocaldococcus jannaschii MJ0226 (Q57679); Mus musculus Nudt15 (Q8BG93)
   8-oxo-dGTP diphosphatase (EC 3.6.1.55): Arabidopsis thaliana NUDT1 (Q9CA40); Escherichia coli mutT (P08337)
   ATP diphosphatase (EC 3.6.1.8): Mycobacterium smegmatis; Mycobacterium tuberculosis
   cofactors: Mg2+
82. L-Glutamate + Diphosphate + 5-Phospho-beta-D-ribosylamine <-> H2O + L-Glutamine + 5-Phospho-alpha-D-ribose 1-diphosphate
   amidophosphoribosyltransferase (EC 2.4.2.14): Arabidopsis thaliana ASE2 (Q9STG9), ASE3 (Q9T0J5); Escherichia coli purF (P0AG16); Glycine max PUR1 (P52418); Rattus norvegicus Ppat (P35433)
   inhibitors (-): 6-Diazo-5-oxo-L-norleucine; AMP; DAS734; GMP; IMP; NH4+; XMP
   cofactors: Mg2+
83. Phosphate + Xanthosine <-> D-Ribose 1-phosphate + Xanthine
84. H2O + Xanthosine <-> D-Ribose + Xanthine
85. Phosphate + Xanthosine <-> alpha-D-Ribose 1-phosphate + Xanthine
86. H2O + Guanine <-> NH3 + Xanthine
   guanine deaminase (EC 3.5.4.3): Homo sapiens GDA (Q9Y2T3); Mus musculus; Saccharomyces cerevisiae
87. Phosphate + Guanosine <-> Guanine + alpha-D-Ribose 1-phosphate
   purine-nucleoside phosphorylase (EC 2.4.2.1): Homo sapiens PNP (P00491); Oryctolagus cuniculus; Pyrococcus furiosus mtnP (Q8U4Q8)
   inhibitors (-): Hypoxanthine; p-Chloromercuribenzoate
88. H2O + Guanosine <-> Guanine + D-Ribose
   purine nucleosidase (EC 3.2.2.1): Trypanosoma vivax Q9GPQ4
89. Phosphate + Guanosine <-> Guanine + D-Ribose 1-phosphate
90. ATP + Guanosine <-> ADP + GMP
91. ATP + 2-(Formamido)-N1-(5'-phosphoribosyl)acetamidine <-> ADP + Phosphate + Aminoimidazole ribotide
   phosphoribosylformylglycinamidine cyclo-ligase (EC 6.3.3.1): Escherichia coli purM (P08178)
   cofactors: K+; Mg2+
92. H2O + 5-Ureido-4-imidazole carboxylate <-> CO2 + NH3 + 5-Amino-4-imidazole carboxylate
93. H2O + 5-Hydroxyisourate <-> 5-Hydroxy-2-oxo-4-ureido-2,5-dihydro-1H-imidazole-5-carboxylate
   hydroxyisourate hydrolase (EC 3.5.2.17): Glycine max HIUH (Q8S3J3)
94. ATP + IDP <-> ADP + ITP
95. H2O + IDP <-> Phosphate + IMP
96. ATP + Adenosine <-> ADP + AMP
   adenosine kinase (EC 2.7.1.20): Bombyx mori; Homo sapiens ADK (P55263); Leishmania donovani ADK (O96439); Mycobacterium tuberculosis adoK (A5U4N0)
   6-phosphofructokinase (EC 2.7.1.11): Aeropyrum pernix APE_0012 (Q9YG89)
   activators (+): KCl; Mg2+
   inhibitors (-): Adenine; GDP; GMP; IMP; Iodotubercidin
   cofactors: Mg2+
97. H2O + Adenosine <-> NH3 + Inosine
   adenosine deaminase (EC 3.5.4.4): Gallus gallus ADA2 (P84520); Helicobacter pylori HP_0267 (O25046); Homo sapiens ADA (P00813), LACC1 (Q8IV20); Mus musculus Ada (P03958); Plasmodium falciparum ADA (Q8IJA9); Thermotoga maritima mtaD (Q9X034); Xenopus laevis
   inhibitors (-): Deoxycoformycin; Hypoxanthine; Purine nucleoside
   cofactors: Zn2+